# Enterobacter infection
KEGG disease H00300
Category: Bacterial infectious disease

Enterobacter infections are commonly found in nosocomial settings and Enterobacter spp. have been recognized as increasingly important pathogens. They are intrinsically resistant to aminopenicillins, cefazolin, and cefoxitin because they produce constitutive chromosome AmpC beta-lactamase. Enterobacter spp. are recovered from the respiratory tract, surgical wounds, urinary tract, and blood and are implicated in a broad range of clinical syndromes.

[Pathogens]
  Enterobacter cloacae
  Enterobacter hormaechei
  Cronobacter sakazakii
  Cronobacter turicensis
  Enterobacter agglomerans

[Classification]
  Human diseases in ICD-11 classification > 01 Certain infectious or parasitic diseases > Gastroenteritis or colitis of infectious origin > Bacterial foodborne intoxications > 1A1Y  Other specified bacterial foodborne intoxications
  Genome-based classification of infectious diseases > Bacterial infections > Infections caused by enterobacteria

[Comment]
  Approximately 31% of Enterobacter spp. infections in intensive care units in the United States involve strains not susceptible to third-generation cephalosporins.

[Cross-references]
  ICD-11: 1A1Y

[References]
  Sanders WE Jr and Sanders CC. Enterobacter spp.: pathogens poised to flourish at the turn of the century. Clin Microbiol Rev 10:220-41 (1997) PMID:9105752
  Paterson DL. Resistance in gram-negative bacteria: Enterobacteriaceae. Am J Infect Control 34:S20-8; discussion S64-73 (2006) doi:10.1016/j.ajic.2006.05.238
